Relations of Homo sapiens MIR920 in Comparative Toxicogenomics Database, through Pathway Commons

MIR920 is affected by Radon [PMID 23294299].